Organism: Pseudomonas aeruginosa PAO1
Location: Cytoplasm
General function: Involved in oxidation-reduction process
Specific function: Thioredoxin + NADP(+) = thioredoxin disulfide + NADPH

## Reactions
Thioredoxin + NADP <=> Thioredoxin disulfide + NADPH + Hydrogen ion
2 NADPH + 2 Hydrogen ion + Methylselenic acid <=> 2 NADP + 2 Water + Methaneselenol
oxidized thioredoxin + NADPH + Hydrogen ion => reduced thioredoxin + NADP
Thioredoxin + NADP => thioredoxin disulfide + NADPH
Hydrogen ion + NADPH + Oxidized Thioredoxin => NADP + Reduced Thioredoxin

## Metabolites
Hydrogen ion; Hydrogen selenide; NADP; NADPH; Selenite; Thioredoxin; Water

## Gene Ontology
Component: cell part; cytoplasm; intracellular part
Function: adenyl nucleotide binding; antioxidant activity; binding; catalytic activity; FAD or FADH2 binding; nucleoside binding; oxidoreductase activity; purine nucleoside binding; thioredoxin-disulfide reductase activity
Process: cellular metabolic process; metabolic process; oxidation reduction; oxygen and reactive oxygen species metabolic process; removal of superoxide radicals; superoxide metabolic process

Protein: Thioredoxin reductase (trxB, PA2616); also called TRXR